A human gene variant entry

## Variations
  mutations; OmimVar: 601581

## Networks
  IgSF CAM signaling (nt06546)

## Diseases
  Neurodevelopmental disorder with movement abnormalities or hypotonia (H02397)

This variant is NRCAM mutation.
KEGG variant 4897v1, Homo sapiens
Type: Loss of function
Gene: NRCAM  neuronal cell adhesion molecule

## References
  Kurolap A et al. Bi-allelic variants in neuronal cell adhesion molecule cause a neurodevelopmental disorder characterized by developmental delay, hypotonia, neuropathy/spasticity. Am J Hum Genet 109:518-532 (2022) doi:10.1016/j.ajhg.2022.01.004
